Relations of Homo sapiens BMPR1B in HumanCyc, through Pathway Commons
Pathway Commons derived these pairs by rule from the database's reactions. Any PMIDs belong to those reactions, and may not test the pair.

BMPR1B catalyses a step that follows the step catalysed by OGA [PMID 11788610].